Caption: The model metabolic pathway used in these studies. Solid arrows represent mass flow, dashed arrows represent kinetic regulation; arrow ends represent activation, blunt ends inhibition. S and P are the pathway substrate and product and are held at constant concentrations; M1 and M2 are intermediate metabolites of the pathway; E1, E2, and E3 are the enzymes; G1, G2, and G3 are the mRNA species for the enzymes.
Paper: Parameter Estimation in Biochemical Pathways: A Comparison of Global Optimization Methods. Carmen G. Moles, et al. Genome Res. 2003 Nov;13(11):2467-2474. PMC403766, F1
Pathway figure: The model metabolic pathway used in these studies
